Ptpre (MGI:MGI:97813)
GO-CAM causal activity model. Organism: Mus musculus.

Annotated activities:
- Ptpre has identical protein binding; input Ptpre [physical interaction: PMID 12861030]
- Ptpre acts causally upstream of or within cell surface receptor protein tyrosine phosphatase signaling pathway [direct assay: PMID 12861030]
- Ptpre has protein tyrosine phosphatase activity [direct assay: PMID 12861030]